Reaction: N-(tetracosanoyl)-sphing-4-enine + UDP-alpha-D-glucose = N-(tetracosanoyl)-1- -glucosyl-sphing-4-enine + UDP
Not balanced or not checked.
Compounds:
- N-(tetracosanoyl)-sphing-4-enine (MNXM1092734; biggM:crm_pf_18_1_24_0)
- UDP-alpha-D-glucose (MNXM1364019; chebi:58885), C15H22N2O17P2, charge -2, SMILES O=C1C=CN([C@@H]2O[C@H](COP(=O)([O-])OP(=O)([O-])O[C@H]3O[C@H](CO)[C@@H](O)[C@H](O)[C@H]3O)[C@@H](O)[C@H]2O)C(=O)N1
- N-(tetracosanoyl)-1- -glucosyl-sphing-4-enine (MNXM1093055; biggM:gluside_18_1_24_0)
- UDP (MNXM1102128; chebi:58223), C9H11N2O12P2, charge -3, SMILES O=C1C=CN([C@@H]2O[C@H](COP(=O)([O-])OP(=O)([O-])[O-])[C@@H](O)[C@H]2O)C(=O)N1

The same reaction in each source database:
- BiGG: H+ + UDP C9H11N2O12P2 + N-(tetracosanoyl)-1- -glucosyl-sphing-4-enine = UDPglucose + N-(tetracosanoyl)-sphing-4-enine

Names: UGCG 18 1 24 0

Source identifiers: BiGG UGCG_18_1_24_0
MetaNetX MNXR163210
